Model depicting the mechanism of phagocyte priming by apoptotic cells
Signaling pathway for phagocyte priming upon encounter with apoptotic cells. Saori Nonaka, et al. J Biol Chem. 2017 May 12;292(19):8059-8072. PMC5427281, F8

Model depicting the mechanism of phagocyte priming by apoptotic cells. Refer to the text for description.

Possible Homo sapiens genes, matched automatically to the figure's text: CRK, RAC2, RAC1
